Curated chemical-gene interactions, Comparative Toxicogenomics Database
Organism: Cavia porcellus

The compound results in decreased activity of protein:
- KCNJ12 (PMID 11862331)

Compound: Pentobarbital (MeSH D010424)
